Circadian rhythm pathway
Source: NCI Pathway Interaction Database, through Pathway Commons. Organism: Homo sapiens.
The pairs below are inferred automatically from reactions and complexes. Any citations are for those, not for the pair itself.

Relations between its molecules:
- Each of HEME, NADPH, carbon monoxide affects CRY1, CRY2, NR1D1, PER1, PER2, TIMELESS.
- Each of CRY1, CRY2, DELEC1, NR1D1, PER1, PER2, TIMELESS changes the state of BMAL1, CLOCK.
- CSNK1E changes the state of PER1 [PMID 10790862, 11165242, 11232563, 14712925, 14750904, 15800623 and 3 more]; PER2 [PMID 10790862, 11165242, 11232563, 14712925, 14750904, 15800623 and 6 more].
- Each of BMAL1, CLOCK, NPAS2 controls expression of CRY1 [PMID 8921389, 14507900]; CRY2, TIMELESS; NR1D1 [PMID 2539258, 8622974]; PER1 [PMID 9333243, 9427249, 14750904, 17994337]; PER2 [PMID 9427249, 18317514].
- Each of CRY1, CRY2, PER1, PER2 controls expression of BMAL1, CLOCK.
- HEME is consumed under control of HMOX1 [PMID 10467099, 12783778, 15226216, 15582353, 19136476, 20638379].
- HEME is consumed under control of HMOX1.
- HEME is used to produce FREE Fe, Iron, biliverdin, carbon monoxide.
- HMOX1 controls production of FREE Fe, Iron [PMID 15602829, 19136476]; biliverdin; carbon monoxide [PMID 9380736, 10467099, 11880364, 12783778, 15582353, 16356137 and 4 more].
- Found in complexes with one another: CRY2, CSNK1E, PER1 [PMID 14681455, 23887727].
- Found in complexes with one another: CRY1, CSNK1E, PER1 [PMID 14681455, 23887727].
- Found in complexes with one another: CRY2, PER1, TIMELESS.
- Found in complexes with one another: NONO, PER1.
- Found in complexes with one another: PER1, WDR5.
- Found in complexes with one another: CRY1, CSNK1E, PER2 [PMID 14681455, 23887727].
- Found in complexes with one another: CRY2, PER2 [PMID 14681455, 23887727].
- Found in complexes with one another: NONO, PER2.
- Found in complexes with one another: PER2, WDR5.
- Found in complexes with one another: ATR, CHEK1, TIMELESS.
- Found in complexes with one another: BMAL1, CLOCK, NPAS2 [PMID 9576906, 14681455, 23887727, 28388406].
- Found in complexes with one another: BMAL1, DELEC1.

Genes (16): ATR, BMAL1, CHEK1, CLOCK, CRY1, CRY2, CSNK1E, DELEC1, HMOX1, NONO, NPAS2, NR1D1, PER1, PER2, TIMELESS, WDR5
Small molecules (6): FREE Fe; HEME; Iron; NADPH; biliverdin; carbon monoxide